MNXR99291: Beta oxidation of long chain fatty acid (odd chain)

Reaction: 6 NADH (MNXM10) + 6 acetyl-CoA (MNXM1104266) + 6 FADH2 (MNXM1105762) + propanoyl-CoA (MNXM1364266) + 18 H(+) (MNXM1) = 6 FAD (MNXM1364149) + pentadecanoyl-CoA (MNXM1370960) + 6 CoA (MNXM727276) + 6 NAD(+) (MNXM8) + 6 H2O (WATER)
Mass and charge balanced.
Compounds:
- NADH (MNXM10; chebi:57945), C21H27N7O14P2, charge -2, SMILES NC(=O)C1=CN([C@@H]2O[C@H](COP(=O)([O-])OP(=O)([O-])OC[C@H]3O[C@@H](N4C=NC5=C4N=CN=C5N)[C@H](O)[C@@H]3O)[C@@H](O)[C@H]2O)C=CC1
- acetyl-CoA (MNXM1104266; chebi:57288), C23H34N7O17P3S, charge -4, SMILES CC(=O)SCCNC(=O)CCNC(=O)[C@H](O)C(C)(C)COP(=O)([O-])OP(=O)([O-])OC[C@H]1O[C@@H](N2C=NC3=C2N=CN=C3N)[C@H](O)[C@@H]1OP(=O)([O-])[O-]
- FADH2 (MNXM1105762; chebi:58307), C27H33N9O15P2, charge -2, SMILES CC1=CC2=C(C=C1C)N(C[C@H](O)[C@H](O)[C@H](O)COP(=O)([O-])OP(=O)([O-])OC[C@H]1O[C@@H](N3C=NC4=C3N=CN=C4N)[C@H](O)[C@@H]1O)C1=C(N2)C(=O)NC(=O)N1
- propanoyl-CoA (MNXM1364266; chebi:57392), C24H36N7O17P3S, charge -4, SMILES CCC(=O)SCCNC(=O)CCNC(=O)[C@H](O)C(C)(C)COP(=O)([O-])OP(=O)([O-])OC[C@H]1O[C@@H](N2C=NC3=C2N=CN=C3N)[C@H](O)[C@@H]1OP(=O)([O-])[O-]
- H(+) (MNXM1; mnx:PROTON), H, charge 1, SMILES [H+]
- FAD (MNXM1364149; chebi:57692), C27H33N9O15P2, charge 0, SMILES CC1=CC2=C(C=C1C)N(C[C@H](O)[C@H](O)[C@H](O)COP(=O)(O)OP(=O)(O)OC[C@H]1O[C@@H](N3C=NC4=C3N=CN=C4N)[C@H](O)[C@@H]1O)C1=NC(=O)NC(=O)C1=N2
- pentadecanoyl-CoA (MNXM1370960; chebi:74309), C36H60N7O17P3S, charge -4, SMILES CCCCCCCCCCCCCCC(=O)SCCNC(=O)CCNC(=O)[C@H](O)C(C)(C)COP(=O)([O-])OP(=O)([O-])OC[C@H]1O[C@@H](N2C=NC3=C2N=CN=C3N)[C@H](O)[C@@H]1OP(=O)([O-])[O-]
- CoA (MNXM727276; chebi:57287), C21H32N7O16P3S, charge -4, SMILES CC(C)(COP(=O)([O-])OP(=O)([O-])OC[C@H]1O[C@@H](N2C=NC3=C2N=CN=C3N)[C@H](O)[C@@H]1OP(=O)([O-])[O-])[C@@H](O)C(=O)NCCC(=O)NCCS
- NAD(+) (MNXM8; chebi:57540), C21H26N7O14P2, charge -1, SMILES NC(=O)C1=CC=C[N+]([C@@H]2O[C@H](COP(=O)([O-])OP(=O)([O-])OC[C@H]3O[C@@H](N4C=NC5=C4N=CN=C5N)[C@H](O)[C@@H]3O)[C@@H](O)[C@H]2O)=C1
- H2O (WATER; mnx:WATER), H2O, charge 0, SMILES [H]O[H]

The same reaction in each source database:
- BiGG FAOXC150m (Beta oxidation of long chain fatty acid (odd chain)): 6 Acetyl-CoA + 6 Flavin adenine dinucleotide reduced + 6 H+ + 6 Nicotinamide adenine dinucleotide - reduced + Propanoyl-CoA = 6 Coenzyme A + 6 Flavin adenine dinucleotide oxidized + 6 H2O H2O + 6 Nicotinamide adenine dinucleotide + Pentadecanoyl Coenzyme A
- VMH FAOXC150m: 6 Water + 6 Nicotinamide adenine dinucleotide + 6 Coenzyme A + 6 Flavin adenine dinucleotide oxidized + pentadecanoyl Coenzyme A => 6 h + 6 Nicotinamide adenine dinucleotide - reduced + 6 Acetyl-CoA + Propanoyl-CoA + 6 Flavin adenine dinucleotide reduced
